Pathway figure: Interaction between microbiome and microRNA
Paper: Interactions between the MicroRNAs and Microbiota in Cancer Development: Roles and Therapeutic Opportunities. Alessandro Allegra, et al. Cancers (Basel). 2020 Apr;12(4):805. PMC7225936, F1

Caption: Interaction between microbiome and microRNA. An alteration of microbiome is thought to affect the regulation of various miRNAs through the MyD88-dependent pathway. miRNA alteration is, in turn, associated with gut dysbiosis; however, its re-balance would re-establish gut microbiome. The alteration of microbiome and miRNAs brings to an altered production of oncogenes and/or tumour suppressor genes, in turn affecting cancer onset and prognosis.
